Reaction: cyclic ketone + a quinol = Cyclic alcohol + Quinone
Not balanced or not checked.
Compounds:
- cyclic ketone (MNXM16953; chebi:3992)
- a quinol (MNXM4100; metacycM:Reduced-Quinones), C6H2O2*4, charge 0, SMILES [*]C1=C([*])C(O)=C([*])C([*])=C1O
- Cyclic alcohol (MNXM16955; keggC:C03491)
- Quinone (MNXM1776; keggC:C15602)

The same reaction in each source database:
- KEGG: Cyclic alcohol + Quinone <=> Cyclic ketone + Hydroquinone

Names: cyclic alcohol:quinone oxidoreductase; cyclic alcohol dehydrogenase (quinone)
EC numbers: 1.1.5.7 (cyclic alcohol dehydrogenase (quinone))
Source identifiers: KEGG R09742
MetaNetX MNXR113152
